Pathway: protein glycosylation
Organism: Streptococcus gordonii

Class: Protein modification

Member: Glucosyltransferase 3, gene gtf3, UniProt Q9AEU1, EC 2.4.1.-
  Function: Required for polymorphic O-glycosylation of the serine-rich repeat protein in this bacteria. Catalyzes the second step in glycosylation by transferring glucose from UDP-glucose to the terminal GlcNAc moiety of the 3-O-(N-acetyl-alpha-D-glucosaminyl)-L-seryl-[protein] resulting from the first glycosylation step.
  Function: Part of the accessory SecA2/SecY2 system specifically required to export GspB, a serine-rich repeat cell wall protein encoded upstream in the same operon.
  Evidence for the pathway: experimental (PMID:15049820, PMID:15489421)
Member: UDP-N-acetylglucosamine--peptide N-acetylglucosaminyltransferase GtfA subunit, gene gtfA, UniProt Q9AET5, EC 2.4.1.-
  L-seryl-[protein] + UDP-N-acetyl-alpha-D-glucosamine = 3-O-[N-acetyl-alpha-D-glucosaminyl]-L-seryl-[protein] + UDP + H(+) [RHEA:59872] PMID:26884191
  Location: Cytoplasm. Cell membrane; Peripheral membrane protein
  Evidence for the pathway: experimental (PMID:15489421, PMID:26884191)
Member: UDP-N-acetylglucosamine--peptide N-acetylglucosaminyltransferase stabilizing protein GtfB, gene gtfB, UniProt Q79T00
  Location: Cell membrane; Peripheral membrane protein
  Function: Required for polymorphic O-glycosylation of GspB, a serine-rich repeat cell wall protein encoded upstream in the same operon. A substrate-binding protein that is part of the accessory SecA2/SecY2 system specifically required to export GspB. The GtfA-GtfB complex adds GlcNAc from UDP-GlcNAc to GspB, attaching the first sugar residue. Upon coexpression in E.coli with GtfA glycosylates GspB constructs (PubMed:15489421). Binds the GspB protein substrate; alone this subunit only recognizes partially glycosylated GspB, but is constrained by GtfA to also recognize unglycosylated protein. The enzyme probably modifies its tertiary conformation by opening and closing its intersubunit interfaces to accomodate the increasingly glycosylated substrate (Probable).
  Evidence for the pathway: experimental (PMID:15489421, PMID:26884191)
